Regulatory RNAs in Brain Function and Disorders
Regulatory RNAs in Brain Function and Disorders. Anna Iacoangeli, et al. Brain Res. ;1338:36-47. PMC3524968, F1

(A)In wild type (WT) animals, BC1 RNA maintains an appropriate neuronal excitability tone at the synapse by inhibiting (red line) protein synthesis stimulated by the group I mGluR– MEK/ERK pathway (green arrows).(B)Absence of BC1 RNA in BC1 -/- animals shifts the balance towards group I mGluR-stimulated protein synthesis and precipitates cellular hyperexcitability and epileptogenesis.mGluR, metabotropic glutamate receptor; MEK/ERK, mitogen-activated protein kinase kinase/extracellular signal-regulated kinase; PABP, poly(A) binding protein; eIF, eukaryotic initiation factor.
